Pathway: tricarboxylic acid cycle
Organism: Caulobacter vibrioides (strain NA1000 / CB15N) (Caulobacter crescentus)

Class: Carbohydrate metabolism

Sub-pathway: succinate from succinyl-CoA (ligase route)
Step 1 of 1: Succinate--CoA ligase [ADP-forming] subunit beta, gene sucC (CCNA_00340), UniProt B8GYZ1, EC 6.2.1.5
  succinyl-CoA + ADP + phosphate => succinate + ATP + CoA [RHEA:17661]
  succinyl-CoA + GDP + phosphate => GTP + succinate + CoA [RHEA:22120]
  Cofactors: Mg(2+)
  Function: Succinyl-CoA synthetase functions in the citric acid cycle (TCA), coupling the hydrolysis of succinyl-CoA to the synthesis of either ATP or GTP and thus represents the only step of substrate-level phosphorylation in the TCA. The beta subunit provides nucleotide specificity of the enzyme and binds the substrate succinate, while the binding sites for coenzyme A and phosphate are found in the alpha subunit.
  Evidence for the pathway: by sequence model
